# Delphinidin 3-O-rutinoside <=> Delphinidin-3-(p-coumaroyl)-rutinoside-5-glucoside
KEGG reaction R07904

## Equation
Delphinidin 3-O-rutinoside <=> Delphinidin-3-(p-coumaroyl)-rutinoside-5-glucoside

## Compounds
Delphinidin-3-(p-coumaroyl)-rutinoside-5-glucoside (C16294, C42H47O23)
Delphinidin 3-O-rutinoside (C16315, C27H31O16)

## Substrate-product pairs
Delphinidin-3-(p-coumaroyl)-rutinoside-5-glucoside / Delphinidin 3-O-rutinoside (RC02023)

## Pathways
Anthocyanin biosynthesis (map00942)

## Comment
twostep reaction (glucosyltransfer and p-coumaroyltransfer)
incomplete reaction
anthocyanin 5-O-glucosyltransferase
No genetic locus encoding the 5GT gene has yet been identified.
